f10 (ZFIN:ZDB-GENE-021206-9)
Organism: Danio rerio
Type: Gene Ontology causal activity model

Annotated activities:
- f10 acts causally upstream of or within hemostasis [PMID 28576875]